ICMT: innate immunity interactions
Curated in InnateDB. Organism: Homo sapiens.

ICMT interacts with ELAVL1 (physical association; ICMT rna). anti bait coimmunoprecipitation, epithelial cell, cervical cancer cell line, PMID 19322201